Type: synthetic organic

Targets:
H1 receptor [HRH1] (agonist, full agonist; pKi 5.7; human; PMID 12626648)
H4 receptor [HRH4] (agonist, full agonist; pKi 6.0; human; PMID 15947036)

Ligand: 2-(3-bromophenyl)histamine